Organism: Mus musculus
Source: CORUM 5.0

Subunits:
Ecsit
Smad4

Complex: Ecsit complex (Ecsit2, Smad4), Bmp4 treated or untreated